Automatic matches of the figure's words to Homo sapiens gene names (unchecked): LPAR1, MTOR, LPA, LPAR2, TRIP6, HIF1A, SRC, LPAR3, LPAR6, STAT3, NDUFA13, HGF
Automatic matches of the figure's words to Mus musculus gene names (unchecked): Lpar1, Mtor, Lpar2, Trip6, Hif1a, Src, Lpar3, ac, Lpar6, Stat3, Pim3, Hgf

Caption: Role and Mechanisms of ATX/LPA in hepatocellular carcinoma. LPAR1 promoted the occurrence, proliferation, migration and angiogenesis of HCC by coupling with Gαi/0, Gαq/11, and Gα12/13, and activating downstream a-SMA, PI3K/AKT/mTOR, VEGF pathways. LPAR2 may regulate the proliferation of HCC cells through Src signaling pathway and HIF1α pathway. On the other hand, LPAR2 may interact with TRIP to inhibit apoptosis of HCC cells. LPAR3 promoted tumor cell motility in HCC through coupling to Gαi/0 and Gα11/q to mediate downstream activation of MAPK, PLC, and inactivation of AC. LPAR6 supported the tumorigenicity of HCC through a STAT3/pim-3-dependent mechanism. And LPAR6 increased microvascular invasion in HCC through mediating cAMP reduction, Rho-dependent morphological changes, MAPK and HGF activation.
Paper: Roles of Autotaxin/Autotaxin-Lysophosphatidic Acid Axis in the Initiation and Progression of Liver Cancer. Sha She, et al. Front Oncol. 2022;12:922945. PMC9236130, F2
Pathway figure: Autotaxin/Autotaxin-Lysophosphatidic Acid Axis in the Initiation and Progression of Liver Cancer
